MNXR152000: UDP-N-acetylmuramoyl-L-alanine synthetase

Reaction: L-alanine + UDP-N-acetyl-alpha-D-muramate + ATP = H(+) + ADP + UDP-N-acetyl-alpha-D-muramoyl-L-alanine + phosphate
Mass and charge balanced.
Compounds:
- L-alanine (MNXM1105732; chebi:57972), C3H7NO2, charge 0, SMILES C[C@H]([NH3+])C(=O)[O-]
- UDP-N-acetyl-alpha-D-muramate (MNXM1107410; chebi:70757), C20H28N3O19P2, charge -3, SMILES CC(=O)N[C@H]1[C@@H](OP(=O)([O-])OP(=O)([O-])OC[C@H]2O[C@@H](N3C=CC(=O)NC3=O)[C@H](O)[C@@H]2O)O[C@H](CO)[C@@H](O)[C@@H]1O[C@H](C)C(=O)[O-]
- ATP (MNXM3; chebi:30616), C10H12N5O13P3, charge -4, SMILES NC1=NC=NC2=C1N=CN2[C@@H]1O[C@H](COP(=O)([O-])OP(=O)([O-])OP(=O)([O-])[O-])[C@@H](O)[C@H]1O
- H(+) (MNXM1; mnx:PROTON), H, charge 1, SMILES [H+]
- ADP (MNXM40333; chebi:456216), C10H12N5O10P2, charge -3, SMILES NC1=NC=NC2=C1N=CN2[C@@H]1O[C@H](COP(=O)([O-])OP(=O)([O-])[O-])[C@@H](O)[C@H]1O
- UDP-N-acetyl-alpha-D-muramoyl-L-alanine (MNXM732162; chebi:83898), C23H33N4O20P2, charge -3, SMILES CC(=O)N[C@H]1[C@@H](OP(=O)([O-])OP(=O)([O-])OC[C@H]2O[C@@H](N3C=CC(=O)NC3=O)[C@H](O)[C@@H]2O)O[C@H](CO)[C@@H](O)[C@@H]1O[C@H](C)C(=O)N[C@@H](C)C(=O)[O-]
- phosphate (MNXM9; chebi:43474), HO4P, charge -2, SMILES [H]OP(=O)([O-])[O-]
EC numbers: 6.3.2.8 (UDP-N-acetylmuramate--L-alanine ligase)

The same reaction in each source database:
- BiGG UAMAS (UDP-N-acetylmuramoyl-L-alanine synthetase): ADP C10H12N5O10P2 + H+ + Phosphate + UDP-N-acetylmuramoyl-L-alanine = L-Alanine + ATP C10H12N5O13P3 + UDP-N-acetylmuramate
- KEGG R03193 (UDP-N-acetylmuramate:L-alanine ligase (ADP-forming)): ATP + UDP-N-acetylmuramate + L-Alanine <=> ADP + Orthophosphate + UDP-N-acetylmuramoyl-L-alanine
- MetaCyc UDP-NACMUR-ALA-LIG-RXN: L-alanine + UDP-N-acetyl-alpha-D-muramate + ATP => H+ + UDP-N-acetyl-alpha-D-muramoyl-L-alanine + phosphate + ADP
- Rhea 23372: UDP-N-acetyl-alpha-D-muramate + L-alanine + ATP = UDP-N-acetyl-alpha-D-muramoyl-L-alanine + ADP + phosphate + H(+)
- ModelSEED rxn02286 (UDP-N-acetylmuramate:L-alanine ligase (ADP-forming); L-Ala ligase; L-alanine-adding enzyme; MurC synthetase; R03193; UDP-MurNAc:L-alanine ligase; UDP-N-acetylmuramate-L-alanine ligase; UDP-N-acetylmuramoyl-L-alanine synthetase; UDP-N-acetylmuramoyl-L-alaninesynthetase; UDP-N-acetylmuramoylalanine synthetase; UDP-N-acetylmuramyl:L-alanine ligase; UDP-acetylmuramyl-L-alanine synthetase; UDPMurNAc-L-alanine synthetase; alanine-adding enzyme; udp-n-acetylmuramate--alanine ligase; uridine 5'-diphosphate-N-acetylmuramyl-L-alanine synthetase; uridine diphosphate N-acetylmuramate:L-alanine ligase; uridine diphospho-N-acetylmuramoylalanine synthetase; uridine-diphosphate-N-acetylmuramate:L-alanine ligase): ATP + L-Alanine + UDP-MurNAc = ADP + Phosphate + H+ + UDP-N-acetylmuramoyl-L-alanine
- VMH UAMAS: ATP + L-alanine + UDP-N-acetylmuramate => h + ADP + hydrogenphosphate + UDP-N-acetylmuramoyl-L-alanine
